Ortholog: chitosanase
KEGG ortholog K01233
Symbol: csn
EC: 3.2.1.132

Reactions catalysed
* Chitosan + H2O <=> D-Glucosaminide + Chitosan (R02833)

Pathways
* Amino sugar and nucleotide sugar metabolism (map00520)
* Metabolic pathways (map01100)

Functional classification
* Enzymes > 3. Hydrolases > 3.2  Glycosylases > 3.2.1  Glycosidases, i.e. enzymes that hydrolyse O- and S-glycosyl compounds > 3.2.1.132  chitosanase

Genes in model organisms
* Bacillus subtilis subsp. subtilis 168: csn

Cross-references
* GO: 0016977

References
* Rivas LA et al. The Bacillus subtilis 168 csn gene encodes a chitosanase with similar properties to a streptomyces enzyme. Microbiology 146 ( Pt 11):2929-36 (2000) doi:10.1099/00221287-146-11-2929
